WDR12: innate immunity interactions
Curated in InnateDB. Organism: Homo sapiens.

BMI1 interacts with WDR12 (physical association). coimmunoprecipitation, epithelial cell, prostate gland, PMID 24457600; affinity chromatography technology, PMID 24457600
RNF2 interacts with WDR12 (physical association). anti bait coimmunoprecipitation, epithelial cell, prostate gland, PMID 24457600; affinity chromatography technology, PMID 24457600